Candidate Homo sapiens genes, from OCR of the figure and alias matching: TNF, LTB, LTA, LTBR, RELB, RELA

Caption: Fig. 8. Model of LTβR- and TNFR-I-mediated activation of NF-κB. Signaling through TNFR-I activates the NF-κB pathway involving the β and γ subunits of the IKK complex. Nuclear translocation and DNA binding of p50–RelA heterodimers is accomplished through IκBα phosphorylation and ubiquitin-dependent degradation. This pathway also upregulates the expression of RelB and the p52 precursor, p100, resulting in the specific inhibition of RelB by the C-terminal IκBδ domain of p100. Membrane-bound LTα1β2 heterodimers, on the other hand, activate LTβR, which also results in the induction of RelA complexes, but the requirement for IKK subunits differs from the TNFR pathway. Importantly, LTβR signaling triggers the degradation of p100 in a NIK- and IKKα-dependent manner. As a consequence, p52–RelB heterodimers accumulate in the nucleus and regulate genes that are crucial for the normal development of lymphoid organs.
Paper: RelB is required for Peyer’s patch development: differential regulation of p52–RelB by lymphotoxin and TNF. Z.Buket Yilmaz, et al. EMBO J. 2003 Jan 2;22(1):121-130. PMC140043, F8
Pathway figure: RelB is required for Peyer’s patch development: differential regulation of p52–RelB by lymphotoxin and TNF
